biosynthesis of serotonin and melatonin

Organism: Mus musculus
Source: MouseCyc (gene list; steps from MetaCyc)

Identifier: PWY3DJ-5

Genes (5): Tph1, Tph2, Ddc, Aanat, Asmt
